Type: protein
Organism: Homo sapiens

Targets:
[this protein] up-regulates LRP6 by phosphorylation at Thr1479. PMID 16341016
[this protein] stabilizes LYN by phosphorylation at Ser13. PMID 33004926
[this protein] down-regulates the activity of FOXO (protein family) by phosphorylation at Ser325, Ser322. PMID 11980723
[this protein] down-regulates the activity of FOXO1 by phosphorylation at Ser325, Ser322. PMID 11980723

Regulator: CSNK1G1
Identifier: Q9HCP0
Protein name: Casein kinase I isoform gamma-1